Caption: Isolation and total syntheses of the cylindrocyclophanes. A. Structures of the cylindrocyclophanes isolated from C. licheniforme. B. Strategies employed in previous cylindrocyclophane total syntheses.
Paper: Using Chemical Knowledge to Uncover New Biological Function: Discovery of the Cylindrocyclophane Biosynthetic Pathway. Hitomi Nakamura, et al. Synlett. ;24(12):1464-1470. PMC6853628, SF2
Pathway figure: Isolation and total syntheses of the cylindrocyclophanes
